Regulon: mini-ykkC regulon
Species: Rhizobium etli CFN 42
Database: RegPrecise 3
Biological process: Multidrug resistance
Regulator family: RF01068
Regulog: mini-ykkC - Rhizobiales
Regulator type: RNA regulatory element
Size: 5 genes in 2 operons
Method: comparative genomics reconstruction; positions are relative to the first gene's start codon

Regulated operons:
Operon amt1-amt2-ucaA-ucaB
  Element: CCGACCGGGACGGCC... at -70 (score 34.7)
  amt1 (RHE_PE00120): Urea carboxylase-related aminomethyltransferase (EC 2.1.2.10)
  amt2 (RHE_PE00119): Urea carboxylase-related aminomethyltransferase (EC 2.1.2.10)
  ucaA (RHE_PE00118): Urea carboxylase (EC 6.3.4.6)
  ucaB (RHE_PE00117): Allophanate hydrolase (EC 3.5.1.54)
Operon ykkc
  Element: ATCGCAGACGACTGC... at -74 (score 22.5)
  ykkc (RHE_CH02230): Quaternary ammonium compound-resistance protein sugE
